Possible Homo sapiens genes, matched automatically to the figure's text: CTNNB1, LRP6, LRP5, APC
Possible Mus musculus genes, matched automatically to the figure's text: Ctnnb1, Lrp6, Lrp5, Apc, Foxc1, dm

Caption: Schematic depicting the role of FOXC1 and DKK1 in the regulation of gastric cancer proliferation. FOXC1 is overexpressed in gastric cancer cells and acts as a transcription factor that negatively regulates DKK1 expression by binding to its promoter region, thereby modulating the activation state of the Wnt signaling pathway and upregulating expression of c-MYC, promoting the proliferation of GC cells. At the same time, FOXC1 also forms a complex with the unphosphorylated β-catenin (Ser33/37/Thr41) protein in the cytoplasm but dissociates in the nucleus.
Paper: FOXC1 Negatively Regulates DKK1 Expression to Promote Gastric Cancer Cell Proliferation Through Activation of Wnt Signaling Pathway. Jiang Jiang, et al. Front Cell Dev Biol. 2021;9:662624. PMC8111291, F8
Pathway figure: FOXC1 Negatively Regulates DKK1 Expression to Promote Gastric Cancer Cell Proliferation Through Activation of Wnt Signaling Pathway
